7-cyano-7-deazaguanine biosynthesis in Magnetococcus marinus (strain ATCC BAA-1437 / JCM 17883 / MC-1)

Class: Purine metabolism

Member: 7-cyano-7-deazaguanine synthase, gene queC (Mmc1_0436), UniProt A0L4R8, EC 6.3.4.20
  7-carboxy-7-carbaguanine + NH4(+) + 2 ATP => 7-cyano-7-carbaguanine + 2 AMP + 2 diphosphate + 2 H(+) [RHEA:27982]
  7-carboxy-7-carbaguanine + ATP + H(+) => 7-carboxyadenylyl-7-carbaguanine + diphosphate [RHEA:85175]
  7-carboxyadenylyl-7-carbaguanine + NH4(+) => 7-amido-7-carbaguanine + AMP + 2 H(+) [RHEA:85179]
  7-amido-7-carbaguanine + ATP => 7-iminomethyladenylyl-7-carbaguanine + diphosphate [RHEA:85183]
  7-iminomethyladenylyl-7-carbaguanine => 7-cyano-7-carbaguanine + AMP + H(+) [RHEA:85187]
  Cofactors: Zn(2+)
  Evidence for the pathway: by sequence model
